Ligand: octreotide
Type: peptide, approved drug

Targets:
SST2 receptor [Sstr2] (agonist, full agonist; pKi 8.7; rat; PMID 9600011)
SST2 receptor [Sstr2] (agonist, full agonist; pKi 7.5-9.2; mouse; PMID 9600011)
SST2 receptor [SSTR2] (agonist, full agonist, selective; pKi 8.7-9.9; human; PMID 8769372, 9650799, 10598788, 7988476, 9724791, 9652348)
SST3 receptor [Sstr3] (agonist, full agonist; pIC50 8.5; mouse; PMID 8100350)
SST3 receptor [SSTR3] (agonist, full agonist; pKi 7.4-8.6; human; PMID 8769372, 9650799, 10598788, 7988476, 9724791, 8097479)
SST3 receptor [Sstr3] (agonist, full agonist; pKi 7.8; rat; PMID 9600011)
SST5 receptor [Sstr5] (agonist, full agonist; pKi 7.7-9.9; mouse; PMID 10818261)
SST5 receptor [SSTR5] (agonist, full agonist; pKi 7.2-9.5; human; PMID 8769372, 9650799, 10598788, 9600011, 7988476, 9724791, 9652348)
SST5 receptor [Sstr5] (agonist, full agonist; pKi 7.8; rat; PMID 9600011)